MNXR133224: quinine 3-monooxygenase

Reaction: testosterone (MNXM1363892) + H(+) (MNXM1) + O2 (MNXM735438) + NADPH (MNXM738702) = 1beta-hydroxytestosterone (MNXM165557) + NADP(+) (MNXM5) + H2O (WATER)
Mass and charge balanced.
EC numbers: 1.14.14.55 (quinine 3-monooxygenase)

The same reaction in each source database:
- SABIO-RK 7144: H+ + NADPH + O2 + Testosterone = H2O + NADP+ + 1beta-Hydroxytestosterone
